Organism: Mus musculus
Source: miRTarBase
Content: experimentally tested microRNA to target interactions; genes are those of the organism named

Repressed targets with strong evidence (1):
- F8 (coagulation factor VIII): Luciferase reporter assay, qRT-PCR, Western blotting (site GGUAGCCUCUGCAUCACCUGC); PMID 32781510

Weak evidence from HITS-CLIP, PMID 21258322 (14):
- Bloc1s3 (biogenesis of lysosomal organelles complex-1, subunit 3)
- Cenpf (centromere protein F)
- Dqx1 (DEAQ RNA-dependent ATPase)
- Galntl6 (UDP-N-acetyl-alpha-D-galactosamine:polypeptide N-acetylgalactosaminyltransferase-like 6)
- Gm14137 (predicted gene 14137)
- Hsd17b7 (hydroxysteroid (17-beta) dehydrogenase 7)
- Nfatc4 (nuclear factor of activated T cells, cytoplasmic, calcineurin dependent 4)
- Psmb11 (proteasome (prosome, macropain) subunit, beta type, 11)
- Rab33b (RAB33B, member RAS oncogene family)
- Rufy2 (RUN and FYVE domain-containing 2)
- Tmem263 (transmembrane protein 263)
- Ubac1 (ubiquitin associated domain containing 1)
- Zfp446 (zinc finger protein 446)
- Zfp830 (zinc finger protein 830)

Weak evidence from HITS-CLIP, PMID 23142080 (1):
- Magt1 (magnesium transporter 1)

Weak evidence from HITS-CLIP, PMID 23597149 (2):
Cep170b, Cry2

Weak evidence from HITS-CLIP, PMID 25083871 (4):
Aplp2, Bcat1, Mrpl40, Tnfrsf10b

microRNA: mmu-miR-125a-3p
